Causal activity model. Organism: Mus musculus, Homo sapiens.

1. protein binding, enabled by KBTBD2 [direct assay: PMID 27708159]
   input: PIK3R1 [PMID 27708159]; CUL3 [PMID 27708159]
   is causally upstream of or within, positive effect (+) step 2 (protein polyubiquitination) [direct assay: PMID 27708159]

2. protein polyubiquitination
   input: PIK3R1 [PMID 27708159]

3. activity of Kbtbd2 [mutant phenotype: PMID 27708159]
   is causally upstream of or within, positive effect (+) step 4 (phosphatidylinositol 3-kinase/protein kinase B signal transduction) [mutant phenotype: PMID 27708159]

4. phosphatidylinositol 3-kinase/protein kinase B signal transduction

5. activity of Kbtbd2 [mutant phenotype: PMID 27708159]
   is causally upstream of or within, positive effect (+) metabolic process [mutant phenotype: PMID 27708159]

6. activity of Kbtbd2 [mutant phenotype: PMID 27708159]
   is causally upstream of or within, positive effect (+) response to insulin [mutant phenotype: PMID 27708159]

7. activity of Kbtbd2 [mutant phenotype: PMID 27708159]
   is causally upstream of or within, positive effect (+) glucose metabolic process [mutant phenotype: PMID 27708159]

8. activity of Kbtbd2 [mutant phenotype: PMID 27708159]
   is causally upstream of or within, positive effect (+) lipid metabolic process [mutant phenotype: PMID 27708159]

9. activity of Kbtbd2 [mutant phenotype: PMID 27708159]
   is causally upstream of or within, positive effect (+) step 10 (gene expression) [mutant phenotype: PMID 27708159]

10. gene expression
   input: Pik3r1 [PMID 27708159]
   liver, muscle, and brain

11. activity of PIK3R1 [direct assay: PMID 27708159]
   is causally upstream of or within, positive effect (+) protein polyubiquitination [direct assay: PMID 27708159]

12. activity of KBTBD2 [direct assay: PMID 27708159]
   is causally upstream of or within, positive effect (+) protein polyubiquitination [direct assay: PMID 27708159]

13. activity of Cul3 [direct assay: PMID 27708159]
   is causally upstream of or within, positive effect (+) protein polyubiquitination [direct assay: PMID 27708159]
Other statements:
- KBTBD2 (located in cytoplasm) [direct assay: PMID 27708159]
- KBTBD2 (located in nucleus) [direct assay: PMID 27708159]

Gene products: CUL3, Cul3, KBTBD2, Kbtbd2, PIK3R1, Pik3r1

Model: Kbtbd2 PMID:27708159